Reactions recorded in ECMDB (Escherichia coli K-12 MG1655)

PS(10:0(3-OH)/16:0) + Hydrogen ion => PE(10:0/16:0) + Carbon dioxide (PW_R004845)
PS(10:0(3-OH)/16:1(9Z)) + Hydrogen ion => PE(10:0(3-OH)/16:1(9Z)) + Carbon dioxide (PW_R004847)
PS(10:0(3-OH)/16:1(9Z)) + Hydrogen ion => PE(10:0/16:1(9Z)) + Carbon dioxide (PW_R004849)
PS(10:0(3-OH)/16:1(9Z)) + Hydrogen ion => PE(10:0/18:0) + Carbon dioxide (PW_R004852)
PS(10:0(3-OH)/18:1(9Z)) + Hydrogen ion => PE(10:0/18:0) + Carbon dioxide (PW_R004854)
PS(10:0(3-OH)/18:1(9Z)) + Hydrogen ion => PE(10:0(3-OH)/18:1(9Z)) + Carbon dioxide (PW_R004856)
PS(10:0(3-OH)/19:0cycv8c) + Hydrogen ion => PE(10:0(3-OH)/19:0cycv8c) + Carbon dioxide (PW_R004859)
PS(19:iso/17:0cycw7c) + Hydrogen ion => PE(19:0cycw8c/17:0cycw7c) + Carbon dioxide (PW_R004860)
PS(10:0(3-OH)/19:0cycv8c) + Hydrogen ion => PE(10:0/19:0cycw8c) + Carbon dioxide (PW_R004861)
PS(10:0(3-OH)/19:0cycv8c) + Hydrogen ion => PE(10:0/19:1(12Z)) + Carbon dioxide (PW_R004862)
PS(19:0cycv8c/14:0(3-OH)) + Hydrogen ion => PE(19:0cycv8c/14:0(3-OH)) + Carbon dioxide (PW_R004864)
PS(10:0(3-OH)/19:iso) + Hydrogen ion => PE(10:0(3-OH)/19:iso) + Carbon dioxide (PW_R004867)
PS(10:0/19:iso) + Hydrogen ion => PE(10:0/19:iso) + Carbon dioxide (PW_R004869)
PS(10:0(3-OH)/18:1(9Z)) + Hydrogen ion => PE(10:0/18:1(11Z)) + Carbon dioxide (PW_R004871)
PS(12:0(3-OH)/10:0(3-OH)) + Hydrogen ion => PE(12:0(3-OH)/10:0(3-OH)) + Carbon dioxide (PW_R004873)
PS(12:0(3-OH)/10:0(3-OH)) + Hydrogen ion => PE(12:0/10:0) + Carbon dioxide (PW_R004874)
PS(12:0(3-OH)/10:0) + Hydrogen ion => PE(12:0(3-OH)/10:0) + Carbon dioxide (PW_R004877)
PS(12:0(3-OH)/14:0(3-OH)) + Hydrogen ion => PE(12:0(3-OH)/14:0(3-OH)) + Carbon dioxide (PW_R004879)
PS(12:0(3-OH)/14:0) + Hydrogen ion => PE(12:0(3-OH)/14:0) + Carbon dioxide (PW_R004882)
Cytosine + Hydrogen ion + Water => Ammonium + Uracil (PMID 21988831)
PS(12:0(3-OH)/14:0) + Hydrogen ion => PE(12:0/14:0) + Carbon dioxide (PW_R004883)
PS(12:0(3-OH)/15:0) + Hydrogen ion => PE(12:0(3-OH)/15:0) + Carbon dioxide (PW_R004885)
PS(12:0(3-OH)/15:0) + Hydrogen ion => PE(12:0/15:0) + Carbon dioxide (PW_R004887)
PS(12:0/14:0(3-OH)) + Hydrogen ion => PE(12:0/14:0(3-OH)) + Carbon dioxide (PW_R004890)
PS(12:0(3-OH)/15:0cyclo) + Hydrogen ion => PE(12:0(3-OH)/15:0cyclo) + Carbon dioxide (PW_R004892)
PS(12:0(3-OH)/16:0) + Hydrogen ion => PE(12:0(3-OH)/16:0) + Carbon dioxide (PW_R004894)
PS(12:0(3-OH)/16:0) + Hydrogen ion => PE(12:0/16:0) + Carbon dioxide (PW_R004895)
PS(12:0(3-OH)/16:1(9Z)) + Hydrogen ion => PE(12:0(3-OH)/16:1(9Z)) + Carbon dioxide (PW_R004897)
PS(12:0(3-OH)/16:1(9Z)) + Hydrogen ion => PE(12:0/16:1(9Z)) + Carbon dioxide (PW_R004898)
PS(12:0(3-OH)/18:1(9Z)) + Hydrogen ion => PE(12:0/18:0) + Carbon dioxide (PW_R004900)
Cyanate + 3 Hydrogen ion + Hydrogen carbonate => 2 Carbon dioxide + Ammonium (PMID 21988831)
PS(12:0(3-OH)/18:1(9Z)) + Hydrogen ion => PE(12:0(3-OH)/18:1(9Z)) + Carbon dioxide (PW_R004902)
PS(12:0(3-OH)/18:1(9Z)) + Hydrogen ion => PE(12:0/18:1(11Z)) + Carbon dioxide (PW_R004904)
PS(14:0(3-OH)/19:0cycv8c) + Hydrogen ion => PE(14:0(3-OH)/19:0cycv8c) + Carbon dioxide (PW_R004905)
PS(12:0(3-OH)/19:0cycv8c) + Hydrogen ion => PE(12:0(3-OH)/19:0cycv8c) + Carbon dioxide (PW_R004909)
PS(12:0/10:0(3-OH)) + Hydrogen ion => PE(12:0/10:0(3-OH)) + Carbon dioxide (PW_R004910)
PS(12:0(3-OH)/19:iso) + Hydrogen ion => PE(12:0(3-OH)/19:iso) + Carbon dioxide (PW_R004913)
PS(12:0/19:iso) + Hydrogen ion => PE(12:0/19:iso) + Carbon dioxide (PW_R004916)
PS(17:0cycw7c/14:0(3-OH)) + Hydrogen ion => PE(17:0cycw7c/14:0(3-OH)) + Carbon dioxide (PW_R004917)
PS(12:0(3-OH)/19:0cycv8c) + Hydrogen ion => PE(12:0/19:0cycw8c) + Carbon dioxide (PW_R004918)
PS(12:0/19:iso) + Hydrogen ion => PE(12:0/19:1(12Z)) + Carbon dioxide (PW_R004920)
PS(14:0(3-OH)/10:0(3-OH)) + Hydrogen ion => PE(14:0(3-OH)/10:0(3-OH)) + Carbon dioxide (PW_R004925)
PS(14:0(3-OH)/10:0) + Hydrogen ion => PE(14:0(3-OH)/10:0) + Carbon dioxide (PW_R004928)
PS(14:0/10:0(3-OH)) + Hydrogen ion => PE(14:0/10:0(3-OH)) + Carbon dioxide (PW_R004931)
PS(14:0(3-OH)/10:0) + Hydrogen ion => PE(14:0/10:0) + Carbon dioxide (PW_R004932)
PS(14:0(3-OH)/12:0(3-OH)) + Hydrogen ion => PE(14:0(3-OH)/12:0(3-OH)) + Carbon dioxide (PW_R004935)
PS(14:0(3-OH)/12:0) + Hydrogen ion => PE(14:0(3-OH)/12:0) + Carbon dioxide (PW_R004939)
PS(14:0/12:0(3-OH)) + Hydrogen ion => PE(14:0/12:0(3-OH)) + Carbon dioxide (PW_R004941)
PS(14:0(3-OH)/12:0) + Hydrogen ion => PE(14:0/12:0) + Carbon dioxide (PW_R004943)
PS(14:0(3-OH)/15:0) + Hydrogen ion => PE(14:0(3-OH)/15:0) + Carbon dioxide (PW_R004946)
PS(14:0(3-OH)/17:0cycw7c) + Hydrogen ion => PE(14:0/17:0cycw7c) + Carbon dioxide (PW_R004947)
PS(14:0(3-OH)/15:0cyclo) + Hydrogen ion => PE(14:0(3-OH)/15:0cyclo) + Carbon dioxide (PW_R004949)
PS(14:0(3-OH)/19:iso) + Hydrogen ion => PE(14:0(3-OH)/19:iso) + Carbon dioxide (PW_R004956)
PS(15:0/10:0(3-OH)) + Hydrogen ion => PE(15:0/10:0(3-OH)) + Carbon dioxide (PW_R004959)
PS(15:0cyclo/10:0(3-OH)) + Hydrogen ion => PE(15:0cyclo/10:0(3-OH)) + Carbon dioxide (PW_R004961)
PS(15:0/10:0(3-OH)) + Hydrogen ion => PE(15:0/10:0) + Carbon dioxide (PW_R004963)
PS(15:0/12:0(3-OH)) + Hydrogen ion => PE(15:0/12:0(3-OH)) + Carbon dioxide (PW_R004965)
PS(15:0cyclo/12:0(3-OH)) + Hydrogen ion => PE(15:0cyclo/12:0(3-OH)) + Carbon dioxide (PW_R004967)
PS(15:0/12:0(3-OH)) + Hydrogen ion => PE(15:0/12:0) + Carbon dioxide (PW_R004969)
PS(16:0/10:0(3-OH)) + Hydrogen ion => PE(16:0/10:0) + Carbon dioxide (PW_R004971)